Reaction: alpha-D-galactose 6-phosphate (MNXM1103987) [side 1] + pyruvate (MNXM23) [side 1] = D-galactose (MNXM1108176) [side 2] + 2 H(+) (MNXM1) [side 1] + phosphoenolpyruvate (MNXM73) [side 1]
Mass and charge balanced. Transport between compartments.

The same reaction in each source database:
- ModelSEED: Phosphoenolpyruvate [inside] + Galactose [outside] = Pyruvate [inside] + 6-Phospho-D-galactose [inside]

Names: rll_564

Source identifiers: ModelSEED rxn11342
MetaNetX MNXR136627
